Lipopolysaccharide Biosynthesis / Recycling in Escherichia coli UMN026
Subsystem of iECUMN_1333, a genome-scale metabolic model of Escherichia coli UMN026. It holds 56 reactions and 43 genes.

- ATP [cytosol] + Core oligosaccharide lipid A [cytosol] + H2O [cytosol] -> ADP [cytosol] + Core oligosaccharide lipid A [periplasm] + H+ [cytosol] + Phosphate [cytosol]. Core oligosaccharide lipid A transport via ABC system (periplasm), encoded by msbA [ECUMN_1107].
- Core oligosaccharide lipid A + Undecaprenyl diphosphate -> Core oligosaccharide lipid A diphosphate + Undecaprenyl phosphate in the periplasm. Lipid A core kinase (periplasm), encoded by yeiU [ECUMN_2511].
- ATP [cytosol] + Core oligosaccharide lipid A diphosphate [periplasm] + H2O [cytosol] -> ADP [cytosol] + Core oligosaccharide lipid A diphosphate [extracellular space] + H+ [cytosol] + Phosphate [cytosol]. Core oligosaccharide lipid A diphosphate transport via ABC system (periplasm to extracellular), encoded by lptA [ECUMN_3680] and lptB [ECUMN_3681] and yrbK [ECUMN_3679] and yjgP [ECUMN_4793] and yjgQ [ECUMN_4794].
- Undecaprenyl phosphate [periplasm] -> Undecaprenyl phosphate [cytosol]. Undecaprenyl phosphate transport (cytoplasm to periplasm), no gene assigned.
- Undecaprenyl phosphate + Uridine 5''-diphospho-{beta}-4-deoxy-4-formamido-L-arabinose -> Undecaprenyl phosphate-4-amino-4-formyl-L-arabinose + UDP in the cytosol. Undecaprenyl phosphate-L-Ara4FN transferase, encoded by yfbF [ECUMN_2595].
- H2O + Undecaprenyl phosphate-4-amino-4-formyl-L-arabinose -> Formate + Undecaprenyl phosphate-4-amino-4-deoxy-L-arabinose in the cytosol. Undecaprenyl phosphate-L-Ara4FN formylase, encoded by yfbH [ECUMN_2597].
- Undecaprenyl phosphate-4-amino-4-deoxy-L-arabinose [cytosol] -> Undecaprenyl phosphate-4-amino-4-deoxy-L-arabinose [periplasm]. Transport (cytoplasm to periplasm), encoded by yfbW [ECUMN_2600] and yfbJ [ECUMN_2601].
- Core oligosaccharide lipid A + Undecaprenyl phosphate-4-amino-4-deoxy-L-arabinose -> 4-Amino-4-deoxy-L-arabinose modified core oligosaccharide lipid A + Undecaprenyl phosphate in the periplasm. 4-amino-4-deoxy-L-arabinotransferase (LPS lipid A modification, periplasmic face of membrane)), encoded by arnT [ECUMN_2599].
- 4-Amino-4-deoxy-L-arabinose modified core oligosaccharide lipid A [periplasm] + ATP [cytosol] + H2O [cytosol] -> 4-Amino-4-deoxy-L-arabinose modified core oligosaccharide lipid A [extracellular space] + ADP [cytosol] + H+ [cytosol] + Phosphate [cytosol]. Arabinose modified core oligosaccharide lipid A transport via ABC system (periplasm to extracellular), encoded by lptA [ECUMN_3680] and lptB [ECUMN_3681] and yrbK [ECUMN_3679] and yjgP [ECUMN_4793] and yjgQ [ECUMN_4794].
- ATP [cytosol] + Core oligosaccharide lipid A [periplasm] + H2O [cytosol] -> ADP [cytosol] + Core oligosaccharide lipid A [extracellular space] + H+ [cytosol] + Phosphate [cytosol]. Core oligosaccharide lipid A transport via ABC system (periplasm to extracellular), encoded by lptA [ECUMN_3680] and lptB [ECUMN_3681] and yrbK [ECUMN_3679] and yjgP [ECUMN_4793] and yjgQ [ECUMN_4794].
- Core oligosaccharide lipid A + H+ + Hexadecanoate (n-C16:0) -> H2O + Hepta-acylated core oligosaccharide lipid A (E. coli) in the extracellular space. Core oligosaccharide lipid A:hexadecanoate transferase (n-C16:0) (extracellular membrane), encoded by crcA [ECUMN_0715].
- ATP [cytosol] + (enterobacterial common antigen)x4 core oligosaccharide lipid A [periplasm] + H2O [cytosol] -> ADP [cytosol] + (enterobacterial common antigen)x4 core oligosaccharide lipid A [extracellular space] + H+ [cytosol] + Phosphate [cytosol]. Enterobacterial common antigen (x4) core oligosaccharide lipid A transport via ABC system (periplasm to extracellular), encoded by lptA [ECUMN_3680] and lptB [ECUMN_3681] and yrbK [ECUMN_3679] and yjgP [ECUMN_4793] and yjgQ [ECUMN_4794].
- Undecaprenyl-diphospho N-acetylglucosamine-N-acetylmannosaminuronate-N-acetamido-4,6-dideoxy-D-galactose [cytosol] -> Undecaprenyl-diphospho N-acetylglucosamine-N-acetylmannosaminuronate-N-acetamido-4,6-dideoxy-D-galactose [periplasm]. Enterobacterial common antigen transferase (flippase, cytoplasm to periplasm), encoded by wzxE [ECUMN_4317].
- 2 Undecaprenyl-diphospho N-acetylglucosamine-N-acetylmannosaminuronate-N-acetamido-4,6-dideoxy-D-galactose -> (enterobacterial common antigen)x2 undecaprenyl-diphosphate + H+ + Undecaprenyl diphosphate in the periplasm. Enterobacterial common antigen polymerase (periplasm), encoded by wzyE [ECUMN_4319] and wzzE [ECUMN_4310].
- (enterobacterial common antigen)x2 undecaprenyl-diphosphate + Undecaprenyl-diphospho N-acetylglucosamine-N-acetylmannosaminuronate-N-acetamido-4,6-dideoxy-D-galactose -> (enterobacterial common antigen)x3 undecaprenyl-diphosphate + H+ + Undecaprenyl diphosphate in the periplasm. Enterobacterial common antigen polymerase (periplasm), encoded by wzyE [ECUMN_4319] and wzzE [ECUMN_4310].
- (enterobacterial common antigen)x3 undecaprenyl-diphosphate + Undecaprenyl-diphospho N-acetylglucosamine-N-acetylmannosaminuronate-N-acetamido-4,6-dideoxy-D-galactose -> (enterobacterial common antigen)x4 undecaprenyl-diphosphate + H+ + Undecaprenyl diphosphate in the periplasm. Enterobacterial common antigen polymerase (periplasm), encoded by wzyE [ECUMN_4319] and wzzE [ECUMN_4310].
- Inner core oligosaccharide lipid A (E coli) + UDPglucose -> Glucosyl-inner core oligosaccharide lipid A + H+ + UDP in the cytosol. Glucosyltransferase I (LPS core synthesis), encoded by waaG [ECUMN_4145].
- ATP [cytosol] + H2O [cytosol] + KDO(2)-lipid IV(A) [periplasm] -> ADP [cytosol] + H+ [cytosol] + KDO(2)-lipid IV(A) [extracellular space] + Phosphate [cytosol]. KDO(2)-lipid IV A transport via ABC system (periplasm to extracellular), encoded by lptA [ECUMN_3680] and lptB [ECUMN_3681] and yrbK [ECUMN_3679] and yjgP [ECUMN_4793] and yjgQ [ECUMN_4794].
- D-Arabinose 5-phosphate + H2O + Phosphoenolpyruvate -> 3-Deoxy-D-manno-octulosonate 8-phosphate + Phosphate in the cytosol. 3-deoxy -D-manno-octulosonic -acid 8-phosphate synthase (EC 2.5.1.55), encoded by kdsA [ECUMN_1512].
- H2O + 3-Deoxy-D-manno-octulosonate 8-phosphate -> 3-Deoxy-D-manno-2-octulosonate + Phosphate in the cytosol. 3-deoxy-manno-octulosonate-8-phosphatase (EC 3.1.3.45), encoded by kdsC [ECUMN_3678].
- CTP + 3-Deoxy-D-manno-2-octulosonate -> CMP-3-deoxy-D-manno-octulosonate + Diphosphate in the cytosol. 3-deoxy-manno-octulosonate cytidylyltransferase (EC 2.7.7.38), encoded by kdsB [ECUMN_1111].
- CMP-3-deoxy-D-manno-octulosonate + 2,3,2'3'-Tetrakis(beta-hydroxymyristoyl)-D-glucosaminyl-1,6-beta-D-glucosamine 1,4'-bisphosphate -> CMP + H+ + KDO-lipid IV(A) in the cytosol. 3-deoxy-D-manno-octulosonic acid transferase (EC 2.4.99.12), encoded by kdtA [ECUMN_4147].
- CMP-3-deoxy-D-manno-octulosonate + KDO-lipid IV(A) -> CMP + H+ + KDO(2)-lipid IV(A) in the cytosol. 3-deoxy-D-manno-octulosonic acid transferase (EC 2.4.99.13), encoded by kdtA [ECUMN_4147].
- Dodecanoyl-ACP (n-C12:0ACP) + KDO(2)-lipid IV(A) -> Acyl carrier protein + KDO(2)-lipid IV(A) with laurate in the cytosol. Endotoxin Synthesis (lauroyl transferase) (EC 2.3.1.241), encoded by lpxL [ECUMN_1229].
- (R)-3-Hydroxytetradecanoyl-[acyl-carrier protein] + UDP-N-acetyl-D-glucosamine <-> Acyl carrier protein + UDP-3-O-(3-hydroxytetradecanoyl)-N-acetylglucosamine in the cytosol. UDP-N-acetylglucosamine acyltransferase (EC 2.3.1.129), encoded by acpP [ECUMN_1269] and lpxA [ECUMN_0178].
- H2O + UDP-3-O-(3-hydroxytetradecanoyl)-N-acetylglucosamine -> Acetate + UDP-3-O-(3-hydroxytetradecanoyl)-D-glucosamine in the cytosol. UDP-3-O-acetylglucosamine deacetylase (EC 3.5.1.108), encoded by lpxC [ECUMN_0096].
- (R)-3-Hydroxytetradecanoyl-[acyl-carrier protein] + UDP-3-O-(3-hydroxytetradecanoyl)-D-glucosamine -> Acyl carrier protein + H+ + UDP-2,3-bis(3-hydroxytetradecanoyl)glucosamine in the cytosol. UDP-3-O-(3-hydroxymyristoyl)glucosamine acyltransferase (EC 2.3.1.191), encoded by lpxD [ECUMN_0176].
- 2,3-Bis(3-hydroxytetradecanoyl)-beta-D-glucosaminyl 1-phosphate + UDP-2,3-bis(3-hydroxytetradecanoyl)glucosamine -> H+ + Lipid A Disaccharide + UDP in the cytosol. Lipid A disaccaride synthase (EC 2.4.1.182), encoded by lpxB [ECUMN_0179].
- ATP + Lipid A Disaccharide -> ADP + H+ + 2,3,2'3'-Tetrakis(beta-hydroxymyristoyl)-D-glucosaminyl-1,6-beta-D-glucosamine 1,4'-bisphosphate in the cytosol. Tetraacyldisaccharide 4'kinase (EC 2.7.1.130), encoded by lpxK [ECUMN_1108].
- H2O + UDP-2,3-bis(3-hydroxytetradecanoyl)glucosamine -> 2 H+ + 2,3-Bis(3-hydroxytetradecanoyl)-beta-D-glucosaminyl 1-phosphate + UMP in the cytosol. UDP-sugar hydrolase (EC 3.6.1.54), encoded by lpxH [ECUMN_0564].
- KDO(2)-lipid IV(A) with laurate + Myristoyl-ACP (n-C14:0ACP) -> Acyl carrier protein + KDO(2)-lipid (A) in the cytosol. Endotoxin Synthesis (myristoyl transferase) (EC 2.3.1.243), encoded by lpxM [ECUMN_2153].
- ADP-L-glycero-D-manno-heptose + KDO(2)-lipid (A) -> ADP + H+ + Heptosyl-kdo2-lipidA in the cytosol. Heptosyltransferase I (LPS core synthesis) (EC 2.4), encoded by waaC [ECUMN_4138].
- ADP-L-glycero-D-manno-heptose + Heptosyl-kdo2-lipidA -> ADP + H+ + Heptosyl-heptosyl-kdo2-lipidA in the cytosol. Heptosyltransferase II (LPS core synthesis) (EC 2), encoded by waaF [ECUMN_4137].
- ATP + Heptosyl-heptosyl-kdo2-lipidA -> ADP + H+ + Phospho-heptosyl-heptosyl-kdo2-lipidA in the cytosol. LPS heptose kinase I (LPS core synthesis), encoded by waaP [ECUMN_4144].
- ADP-L-glycero-D-manno-heptose + Phospho-heptosyl-heptosyl-kdo2-lipidA -> ADP + H+ + Heptosyl-phospho-heptosyl-heptosyl-kdo2-lipidA in the cytosol. Heptosyltransferase III (LPS core synthesis), encoded by waaQ [ECUMN_4146].
- ATP [cytosol] + H2O [cytosol] + KDO(2)-lipid (A) [cytosol] -> ADP [cytosol] + H+ [cytosol] + KDO(2)-lipid (A) [periplasm] + Phosphate [cytosol]. Lipid A transport via ABC system (periplasm), encoded by msbA [ECUMN_1107].
- ATP [cytosol] + H2O [cytosol] + KDO(2)-lipid (A) [periplasm] -> ADP [cytosol] + H+ [cytosol] + KDO(2)-lipid (A) [extracellular space] + Phosphate [cytosol]. Lipid A transport via ABC system (periplasm to extracellular), encoded by lptA [ECUMN_3680] and lptB [ECUMN_3681] and yrbK [ECUMN_3679] and yjgP [ECUMN_4793] and yjgQ [ECUMN_4794].
- H+ + Hexadecanoate (n-C16:0) + KDO(2)-lipid (A) -> H2O + Hepta-acylated KDO(2)-lipid (A) in the extracellular space. Lipid A:hexadecanoate transferase (n-C16:0) (extracellular membrane), encoded by crcA [ECUMN_0715].
- KDO(2)-lipid (A) + Phosphatidylethanolamine (dihexadec-9enoyl, n-C16:1) -> 1,2-Diacyl-sn-glycerol (dihexadec-9-enoyl, n-C16:1) + Phosphoethanolamine KDO(2)-lipid (A) in the periplasm. Phosphoethanolamine transferase (c-C16:1), encoded by eptB [ECUMN_4058].
- ATP [cytosol] + Phosphoethanolamine KDO(2)-lipid (A) [periplasm] + H2O [cytosol] -> ADP [cytosol] + Phosphoethanolamine KDO(2)-lipid (A) [extracellular space] + H+ [cytosol] + Phosphate [cytosol]. Phosphoethanolamine lipid A transport via ABC system (periplasm to extracellular), encoded by lptA [ECUMN_3680] and lptB [ECUMN_3681] and yrbK [ECUMN_3679] and yjgP [ECUMN_4793] and yjgQ [ECUMN_4794].
- KDO(2)-lipid (A) + Phosphatidylethanolamine (dioctadec-11-enoyl, n-C18:1) -> 1,2-Diacyl-sn-glycerol (dioctadec-11-enoyl, n-C18:1) + Phosphoethanolamine KDO(2)-lipid (A) in the periplasm. Phosphoethanolamine transferase (c-C16:1), encoded by eptB [ECUMN_4058].
- Cis-hexadec-9-enoyl-[acyl-carrier protein] (n-C16:1) + KDO(2)-lipid IV(A) -> Acyl carrier protein + KDO(2)-lipid IV(A) with palmitoleoyl in the cytosol. Endotoxin Synthesis (palmitoleoyl ACP), encoded by ddg [ECUMN_2708].
- KDO(2)-lipid IV(A) with palmitoleoyl + Myristoyl-ACP (n-C14:0ACP) -> Acyl carrier protein + Cold adapted KDO(2)-lipid (A) in the cytosol. Endotoxin Synthesis (myristoyl transferase), encoded by lpxM [ECUMN_2153].
- ATP [cytosol] + H2O [cytosol] + Cold adapted KDO(2)-lipid (A) [cytosol] -> ADP [cytosol] + H+ [cytosol] + Cold adapted KDO(2)-lipid (A) [periplasm] + Phosphate [cytosol]. Lipid (cold) A transport via ABC system (periplasm), encoded by msbA [ECUMN_1107].
- ATP [cytosol] + H2O [cytosol] + Cold adapted KDO(2)-lipid (A) [periplasm] -> ADP [cytosol] + H+ [cytosol] + Cold adapted KDO(2)-lipid (A) [extracellular space] + Phosphate [cytosol]. Cold lipid A transport via ABC system (periplasm to extracellular), encoded by lptA [ECUMN_3680] and lptB [ECUMN_3681] and yrbK [ECUMN_3679] and yjgP [ECUMN_4793] and yjgQ [ECUMN_4794].
- ATP [cytosol] + H2O [cytosol] + (O16 antigen)x4 core oligosaccharide lipid A [periplasm] -> ADP [cytosol] + H+ [cytosol] + (O16 antigen)x4 core oligosaccharide lipid A [extracellular space] + Phosphate [cytosol]. O16 antigen (x4) core oligosaccharide lipid A transport via ABC system (periplasm to extracellular), encoded by lptA [ECUMN_3680] and lptB [ECUMN_3681] and yrbK [ECUMN_3679] and yjgP [ECUMN_4793] and yjgQ [ECUMN_4794].
- Acetyl-CoA + Rhamanosyl-N-acetylglucosamyl-undecaprenyl diphosphate -> O-acetyl-rhamanosyl-N-acetylglucosamyl-undecaprenyl diphosphate + CoA in the cytosol. Rhamanosyl-N-acetylglucosamyl-undecaprenyl diphosphate O-acetyltransferase (LPS O16 antigen biosynthesis), encoded by wbbJ.
- Galactofuranosyl-glucosyl-O-acetyl-rhamanosyl-N-acetylglucosamyl-undecaprenyl diphosphate + UDPglucose -> H+ + O16 antigen undecaprenyl diphosphate + UDP in the cytosol. Glucosyltransferase II (LPS O16 antigen biosynthesis), no gene assigned.
- Sedoheptulose 7-phosphate -> D-Glycero-D-manno-heptose 7-phosphate in the cytosol. Sedoheptulose 7-phosphate isomerase (EC 5.3.1.28), encoded by lpcA [ECUMN_0243].
- ATP + D-Glycero-D-manno-heptose 7-phosphate -> ADP + D-Glycero-D-manno-heptose 1,7-bisphosphate + H+ in the cytosol. D-glycero-D-manno-heptose 7-phosphate kinase, encoded by rfaE [ECUMN_3534].
- D-Glycero-D-manno-heptose 1,7-bisphosphate + H2O -> D-Glycero-D-manno-heptose 1-phosphate + Phosphate in the cytosol. D-glycero-D-manno-heptose 1,7-bisphosphate phosphatase, encoded by gmhB [ECUMN_0198].
- ATP + D-Glycero-D-manno-heptose 1-phosphate + H+ -> ADP-D-glycero-D-manno-heptose + Diphosphate in the cytosol. D-glycero-D-manno-hepose 1-phosphate adenyltransferase (EC 2.7.7.70), encoded by rfaE [ECUMN_3534].
- ADP-D-glycero-D-manno-heptose -> ADP-L-glycero-D-manno-heptose in the cytosol. ADP-D-glycero-D-manno-heptose epimerase (EC 5.1.3.20), encoded by waaD [ECUMN_4136].
- NAD+ + UDP-D-glucuronate -> CO2 + NADH + UDP-4-keto-pyranose in the cytosol. UDP-glucuronate C-4'' decarboxylase (EC 1.1.1.305), encoded by yfbG [ECUMN_2596].
- L-Glutamate + UDP-4-keto-pyranose <-> 2-Oxoglutarate + Uridine 5''-diphospho-{beta}-4-deoxy-4-amino-L-arabinose in the cytosol. UDP-4''-ketopentose:UDP-4-amino-4-deoxy-L-arabinose aminotransferase (EC 2.6.1.87), encoded by yfbE [ECUMN_2594].
- 10-Formyltetrahydrofolate + Uridine 5''-diphospho-{beta}-4-deoxy-4-amino-L-arabinose -> H+ + 5,6,7,8-Tetrahydrofolate + Uridine 5''-diphospho-{beta}-4-deoxy-4-formamido-L-arabinose in the cytosol. UDP-L-Ara4N formyltransferase (EC 2.1.2.13), encoded by yfbG [ECUMN_2596].

Genes: lptA, lptB, yrbK, yjgP, yjgQ, waaD, yeiU, msbA, wzyE, wzzE, wzxE, lpxL, lpxM, ddg, waaG, rfaE, gmhB, waaP, waaC, waaF, waaQ, arnT, kdsB, kdsC, kdsA, crcA, lpxB, kdtA, wbbJ, eptB, lpcA, lpxK, lpxD, acpP, lpxA, yfbG, yfbE, lpxC, yfbW, yfbJ, yfbH, yfbF, lpxH